Regulon: sutR regulon
Organism: Corynebacterium glutamicum ATCC 13032
Source: Abasy Atlas
Regulator gene: cg0993

Repressed targets (2):
- cg0992, MFS superfamily sulfate permease: weak evidence
- sutR (cg0993), regulatory protein, arsR fam: weak evidence
